# AT1G75370, Sec14p-like phosphatidylinositol transfer family protein (Arabidopsis thaliana)

Lipid-related gene in the LIPID MAPS Proteome Database (LMP011263). Gene ID 843873. UniProt Q8GXC6, F4HZ25.

Synonyms: F1B16.10; F1B16_10
Similarity: Contains CRAL-TRIO domain.